iCstr1054FB23 (BioModels MODEL2304270001): Fatty acid elongation
Organism: Corynebacterium striatum
19 reactions and 8 genes.

1. Fatty-acid-CoA thioesterase (hexadecanoate), EC 3.1.2.2, 3.1.2.22
   H2O + Palmitoyl-CoA (n-C16:0CoA) -> CoA + H+ + Hexadecanoate (n-C16:0)  (default)
   Genes: I6I11_03225 or I6I11_06695

2. 3-hydroxyacyl-CoA dehydratase (3-hydroxyhexanoyl-CoA), EC 4.2.1.17, 4.2.1.74
   (S)-3-Hydroxyhexanoyl-CoA <-> H2O + Trans-Hex-2-enoyl-CoA  (default)
   Genes: I6I11_08685 or I6I11_08695 or I6I11_00350

3. 3-hydroxyacyl-CoA dehydratase (3-hydroxyoctanoyl-CoA), EC 4.2.1.17, 4.2.1.74
   (S)-3-Hydroxyoctanoyl-CoA <-> H2O + Trans-Oct-2-enoyl-CoA  (default)
   Genes: I6I11_08685 or I6I11_08695 or I6I11_00350

4. 3-hydroxyacyl-CoA dehydratase (3-hydroxydecanoyl-CoA), EC 4.2.1.17, 4.2.1.74
   (S)-3-Hydroxydecanoyl-CoA <-> Trans-Dec-2-enoyl-CoA + H2O  (default)
   Genes: I6I11_08685 or I6I11_08695 or I6I11_00350

5. 3-hydroxyacyl-CoA dehydratase (3-hydroxydodecanoyl-CoA), EC 4.2.1.17, 4.2.1.74
   (S)-3-Hydroxydodecanoyl-CoA <-> Trans-Dodec-2-enoyl-CoA + H2O  (default)
   Genes: I6I11_08685 or I6I11_08695 or I6I11_00350

6. 3-hydroxyacyl-CoA dehydratase (3-hydroxytetradecanoyl-CoA), EC 4.2.1.17, 4.2.1.74
   (S)-3-Hydroxytetradecanoyl-CoA <-> H2O + Trans-Tetradec-2-enoyl-CoA  (default)
   Genes: I6I11_08685 or I6I11_08695 or I6I11_00350

7. 3-hydroxyacyl-CoA dehydratase (3-hydroxyhexadecanoyl-CoA), EC 4.2.1.17, 4.2.1.74
   (S)-3-Hydroxyhexadecanoyl-CoA <-> H2O + Trans-Hexadec-2-enoyl-CoA  (default)
   Genes: I6I11_08685 or I6I11_08695 or I6I11_00350

8. 3-hydroxyacyl-CoA dehydrogenase (3-oxohexanoyl-CoA), EC 1.1.1.211, 1.1.1.35
   3-Oxohexanoyl-CoA + H+ + NADH <-> (S)-3-Hydroxyhexanoyl-CoA + NAD+  (default)
   Genes: I6I11_08700 or I6I11_12560

9. 3-hydroxyacyl-CoA dehydrogenase (3-oxohexanoyl-CoA), EC 1.1.1.211, 1.1.1.35
   (S)-3-Hydroxyhexanoyl-CoA + NAD+ -> 3-Oxohexanoyl-CoA + H+ + NADH  (default)
   Genes: I6I11_00375

10. 3-hydroxyacyl-CoA dehydrogenase (3-oxooctanoyl-CoA), EC 1.1.1.211, 1.1.1.35
   3-Oxooctanoyl-CoA + H+ + NADH <-> (S)-3-Hydroxyoctanoyl-CoA + NAD+  (default)
   Genes: I6I11_08700 or I6I11_12560

11. 3-hydroxyacyl-CoA dehydrogenase (3-oxooctanoyl-CoA), EC 1.1.1.211, 1.1.1.35
   (S)-3-Hydroxyoctanoyl-CoA + NAD+ -> 3-Oxooctanoyl-CoA + H+ + NADH  (default)
   Genes: I6I11_00375

12. 3-hydroxyacyl-CoA dehydrogenase (3-oxodecanoyl-CoA), EC 1.1.1.211, 1.1.1.35
   3-Oxodecanoyl-CoA + H+ + NADH <-> (S)-3-Hydroxydecanoyl-CoA + NAD+  (default)
   Genes: I6I11_08700 or I6I11_12560

13. 3-hydroxyacyl-CoA dehydrogenase (3-oxodecanoyl-CoA), EC 1.1.1.211, 1.1.1.35
   (S)-3-Hydroxydecanoyl-CoA + NAD+ -> 3-Oxodecanoyl-CoA + H+ + NADH  (default)
   Genes: I6I11_00375

14. 3-hydroxyacyl-CoA dehydrogenase (3-oxododecanoyl-CoA), EC 1.1.1.211, 1.1.1.35
   3-Oxododecanoyl-CoA + H+ + NADH <-> (S)-3-Hydroxydodecanoyl-CoA + NAD+  (default)
   Genes: I6I11_08700 or I6I11_12560

15. 3-hydroxyacyl-CoA dehydrogenase (3-oxododecanoyl-CoA), EC 1.1.1.211, 1.1.1.35
   (S)-3-Hydroxydodecanoyl-CoA + NAD+ -> 3-Oxododecanoyl-CoA + H+ + NADH  (default)
   Genes: I6I11_00375

16. 3-hydroxyacyl-CoA dehydrogenase (3-oxotetradecanoyl-CoA), EC 1.1.1.211, 1.1.1.35
   3-Oxotetradecanoyl-CoA + H+ + NADH <-> (S)-3-Hydroxytetradecanoyl-CoA + NAD+  (default)
   Genes: I6I11_08700 or I6I11_12560

17. 3-hydroxyacyl-CoA dehydrogenase (3-oxotetradecanoyl-CoA), EC 1.1.1.211, 1.1.1.35
   (S)-3-Hydroxytetradecanoyl-CoA + NAD+ -> 3-Oxotetradecanoyl-CoA + H+ + NADH  (default)
   Genes: I6I11_00375

18. 3-hydroxyacyl-CoA dehydrogenase (3-oxohexadecanoyl-CoA), EC 1.1.1.211, 1.1.1.35
   3-Oxohexadecanoyl-CoA + H+ + NADH <-> (S)-3-Hydroxyhexadecanoyl-CoA + NAD+  (default)
   Genes: I6I11_08700 or I6I11_12560

19. 3-hydroxyacyl-CoA dehydrogenase (3-oxohexadecanoyl-CoA), EC 1.1.1.211, 1.1.1.35
   (S)-3-Hydroxyhexadecanoyl-CoA + NAD+ -> 3-Oxohexadecanoyl-CoA + H+ + NADH  (default)
   Genes: I6I11_00375

Genes: I6I11_08685, I6I11_08695, I6I11_00350, I6I11_03225, I6I11_06695, I6I11_08700, I6I11_12560, I6I11_00375